Reaction: Periplasmic protein disulfide isomerase I (reduced) (MNXM12618) [side 1] + ubiquinone-8 (MNXM1368798) [side 2] = ubiquinol-8 (MNXM191) [side 2] + Periplasmic protein disulfide isomerase I (oxidized) (MNXM97004) [side 1]
Not balanced or not checked. Transport between compartments.

The same reaction in each source database:
- BiGG: Ubiquinol-8 [cytosol] + Periplasmic protein disulfide isomerase I (oxidized) [periplasm] = Ubiquinone-8 [cytosol] + Periplasmic protein disulfide isomerase I (reduced) [periplasm]
- ModelSEED: 2 H+ [inside] + periplasmic protein disulfide isomerase I (reduced) [outside] + Ubiquinone-8 [inside] = periplasmic protein disulfide isomerase I (oxidized) [outside] + Ubiquinol-8 [inside]

Names: DsbA protein reoxidation reaction (aerobic); DSBAO1

Source identifiers: BiGG DSBAO1, ModelSEED rxn08366
MetaNetX MNXR97791
